Relations of Homo sapiens 4-methylumbelliferone in Comparative Toxicogenomics Database, through Pathway Commons

4-methylumbelliferone is used to produce 4-methylumbelliferone beta-D-glucuronide.